Enzyme: arginine decarboxylase
EC 4.1.1.19
Class: Lyases > Carbon-carbon lyases > Carboxy-lyases
Systematic name: L-arginine carboxy-lyase (agmatine-forming)
Also called: SpeA; L-arginine carboxy-lyase

## Reaction
- L-arginine = agmatine + CO2

## Reactions in KEGG
- L-Arginine <=> Agmatine + CO2 (R00566)

## Substrates
- L-arginine

## Products
- agmatine; CO2

## Pathways
- Arginine and proline metabolism (map00330)
- Metabolic pathways (map01100)
- Biosynthesis of secondary metabolites (map01110)

## Comment
- A pyridoxal-phosphate protein.

## Orthologs
- arginine decarboxylase (adiA, K01584): E. coli adiA
- arginine decarboxylase (speA, K01585): E. coli speA
- arginine decarboxylase (K01583): human AZIN2; Arabidopsis ADC1, ADC2
- arginine decarboxylase (pdaD, K02626)

## History
- EC 4.1.1.19 created 1961

## References
- Blethen SL et al. Argenine decarboxylase from Escherichia coli. I. Purification and specificity for substrates and coenzyme. J Biol Chem 243:1671-7 (1968) PMID:4870599
- Ramakrishna S and Adiga PR. Arginine decarboxylase from Lathyrus sativus seedlings. Purification and properites. Eur J Biochem 59:377-86 (1975) PMID:1252
- Taylor ES and Gale EF. Studies on bacterial amino-acid decarboxylases: 6. Codecarboxylase content and action of inhibitors. Biochem J 39:52-8 (1945) PMID:16747854
